2-aminoethylphosphonate transport system ATP-binding protein
KEGG ortholog K11084
Symbol: phnT

Pathways
  ABC transporters (map02010)

Functional classification
  KEGG Orthology (KO) > Brite Hierarchies > Protein families: signaling and cellular processes > Transporters
  Transporters > ABC transporters, prokaryotic type > Mineral and organic ion transporters > 2-Aminoethylphosphonate transporter

Cross-references
  COG: COG3842
  TC: 3.A.1.11.5

References
  Kim AD et al. The 2-aminoethylphosphonate-specific transaminase of the 2-aminoethylphosphonate degradation pathway. J Bacteriol 184:4134-40 (2002) doi:10.1128/JB.184.15.4134-4140.2002
  Jiang W et al. Molecular cloning, mapping, and regulation of Pho regulon genes for phosphonate breakdown by the phosphonatase pathway of Salmonella typhimurium LT2. J Bacteriol 177:6411-21 (1995) PMID:7592415
